A KEGG module

Required orthologs, block by block
(1) nodulation protein A (nodA, K14658)
(2) chitooligosaccharide deacetylase (nodB, K14659)
(3) N-acetylglucosaminyltransferase (nodC, K14666)
(4) LysR family transcriptional regulator, nod-box dependent transcriptional activator (nodD, K14657)

Logical definition
K14658 K14659 K14666 K14657

Organisms with the complete set
- 108 genomes: Bacteria 108
- Including Cupriavidus taiwanensis, Burkholderia sp. CCGE1001, Paraburkholderia phymatum, Paraburkholderia atlantica CCGE1002, Paraburkholderia phenoliruptrix, Paraburkholderia sprentiae

This module is Nodulation.
KEGG module M00664
Class: Signature modules > Gene set > Symbiosis

References
- Peters NK. Nodulation: finding the lost common denominator. Curr Biol 7:R223-6 (1997) PMID:9162496
